MNXR109961: alpha-N-acetylneuraminate alpha-2,8-sialyltransferase

Reaction: CMP + GT3 = CMP-N-acetylneuraminate + GD3
Not balanced or not checked.
Compounds:
- CMP (MNXM1103302; chebi:60377), C9H12N3O8P, charge -2, SMILES NC1=NC(=O)N([C@@H]2O[C@H](COP(=O)([O-])[O-])[C@@H](O)[C@H]2O)C=C1
- GT3 (MNXM730986; keggG:G00118)
- CMP-N-acetylneuraminate (MNXM728327; keggG:G10616)
- GD3 (MNXM730364; keggG:G00113)
EC numbers: 2.4.3.8 (alpha-N-acetylneuraminate alpha-2,8-sialyltransferase)

The same reaction in each source database:
- KEGG R05947: CMP-N-acetylneuraminate + GD3 <=> CMP + GT3
